Reaction catalysed:
- UDP-N-acetyl-alpha-D-glucosamine = UDP-N-acetyl-alpha-D-galactosamine
Rhea reactions: UDP-N-acetyl-alpha-D-glucosamine = UDP-N-acetyl-alpha-D-galactosamine (RHEA:20517)
Cofactors recorded on its proteins: NAD(+) (12)
Pathways recorded on its proteins:
- Carbohydrate metabolism; galactose metabolism (8)
- Bacterial outer membrane biogenesis; LPS O-antigen biosynthesis (2)
- Cell wall biogenesis; teichoic acid biosynthesis (1)
- Capsule biogenesis; capsule polysaccharide biosynthesis (1)
- Glycan metabolism; Vi-antigen biosynthesis (1)

Swiss-Prot proteins (12 in 12 organisms):
- Bacillus subtilis (strain 168): galE (P55180)
- Bos taurus (Bovine): GALE (Q3T105)
- Caenorhabditis elegans: gale-1 (Q564Q1)
- Dictyostelium discoideum (Social amoeba): galE (Q553X7)
- Drosophila melanogaster (Fruit fly): Gale (Q9W0P5)
- Homo sapiens (Human): GALE (Q14376)
- Mus musculus (Mouse): Gale (Q8R059)
- Plesiomonas shigelloides (Aeromonas shigelloides): wbgU (Q7BJX9)
- Pongo abelii (Sumatran orangutan) (Pongo pygmaeus abelii): GALE (Q5R8D0)
- Pseudomonas aeruginosa: wbpP (Q8KN66)
- Rattus norvegicus (Rat): Gale (P18645)
- Salmonella typhi: wcdB (Q04973)

This is EC 5.1.3.7, UDP-N-acetylglucosamine 4-epimerase.
Other names: UDP-GlcNAc 4-epimerase; uridine diphosphoacetylglucosamine epimerase
Class: Isomerases (EC 5.-.-.-) > Racemases and epimerases (EC 5.1.-.-) > Acting on carbohydrates and derivatives (EC 5.1.3.-)
